EC 6.3.1.8: glutathionylspermidine synthase

Other names: gamma-L-glutamyl-L-cysteinyl-glycine:spermidine ligase (ADP-forming); glutathione:spermidine ligase (ADP-forming); glutathionylspermidine synthetase; GSP synthetase
Class: Ligases (EC 6.-.-.-) > Forming carbon-nitrogen bonds (EC 6.3.-.-) > Acid--ammonia (or amine) ligases (amide synthases) (EC 6.3.1.-)
Reaction catalysed:
- spermidine + glutathione + ATP = glutathionylspermidine + ADP + phosphate + H(+)
Rhea reactions: spermidine + glutathione + ATP = glutathionylspermidine + ADP + phosphate + H(+) (RHEA:21272)
Comments:
- Involved in the synthesis of trypanothione in trypanosomatids.
- The enzyme from Escherichia coli is bifunctional and also catalyzes the EC 3.5.1.78 reaction, resulting in a net hydrolysis of ATP.
Cofactors recorded on its proteins: Mg(2+) (1)
Pathways recorded on its proteins:
- Sulfur metabolism; glutathione metabolism (2)
- Amine and polyamine metabolism; spermidine metabolism (2)

Swiss-Prot proteins (3 in 3 organisms):
- Crithidia fasciculata: GSP (P90518)
- Escherichia coli (strain K12): gss (P0AES0)
- Shigella flexneri: gss (P0AES1)
